One subsystem of iECH74115_1262, a genome-scale metabolic model of Escherichia coli O157:H7 str. EC4115: 23 reactions and 24 genes.

- D-Erythrose 4-phosphate + H2O + Phosphoenolpyruvate → 2-Dehydro-3-deoxy-D-arabino-heptonate 7-phosphate + Phosphate in the cytosol. 3-deoxy-D-arabino-heptulosonate 7-phosphate synthetase (EC 2.5.1.54), encoded by aroF [ECH74115_3840] or aroG [ECH74115_0856] or aroH [ECH74115_2422].
- 2-Dehydro-3-deoxy-D-arabino-heptonate 7-phosphate → 3-Dehydroquinate + Phosphate in the cytosol. 3-dehydroquinate synthase (EC 4.2.3.4), encoded by aroB [ECH74115_4693].
- 3-Dehydroquinate → 3-Dehydroshikimate + H2O in the cytosol. 3-dehydroquinate dehydratase, irreversible (EC 4.2.1.10), encoded by aroD [ECH74115_2409].
- 3-Dehydroshikimate + H+ + Nicotinamide adenine dinucleotide phosphate - reduced ⇌ Nicotinamide adenine dinucleotide phosphate + Shikimate in the cytosol. Shikimate dehydrogenase (EC 1.1.1.25, 1.1.1.282), encoded by ECH74115_2408 or aroE [ECH74115_4604].
- ATP + Shikimate → ADP + H+ + Shikimate 5-phosphate in the cytosol. Shikimate kinase (EC 2.7.1.71), encoded by aroK [ECH74115_4694] or aroL [ECH74115_0462].
- Phosphoenolpyruvate + Shikimate 5-phosphate ⇌ 5-O-(1-Carboxyvinyl)-3-phosphoshikimate + Phosphate in the cytosol. 3-phosphoshikimate 1-carboxyvinyltransferase (EC 2.5.1.19), encoded by aroA [ECH74115_1069].
- 5-O-(1-Carboxyvinyl)-3-phosphoshikimate → Chorismate + Phosphate in the cytosol. Chorismate synthase (EC 4.2.3.5), encoded by aroC [ECH74115_3470].
- Chorismate + L-Glutamine → Anthranilate + L-Glutamate + H+ + Pyruvate in the cytosol. Anthranilate synthase (EC 4.1.3.27), encoded by trpD [ECH74115_1895] and trpE [ECH74115_1896].
- Acetyl-CoA + Anthranilate → N-Acetylanthranilate + Coenzyme A in the cytosol. Acetyl-CoA:anthranilate acetyltransferase, encoded by nhoA.
- Anthranilate + 5-Phospho-alpha-D-ribose 1-diphosphate → Diphosphate + N-(5-Phospho-D-ribosyl)anthranilate in the cytosol. Anthranilate phosphoribosyltransferase (EC 2.4.2.18), encoded by trpD [ECH74115_1895].
- N-(5-Phospho-D-ribosyl)anthranilate → 1-(2-Carboxyphenylamino)-1-deoxy-D-ribulose 5-phosphate in the cytosol. Phosphoribosylanthranilate isomerase (irreversible) (EC 5.3.1.24), encoded by trpC [ECH74115_1894].
- 1-(2-Carboxyphenylamino)-1-deoxy-D-ribulose 5-phosphate + H+ → C'-(3-Indolyl)-glycerol 3-phosphate + CO2 + H2O in the cytosol. Indole-3-glycerol-phosphate synthase (EC 4.1.1.48), encoded by trpC [ECH74115_1894].
- C'-(3-Indolyl)-glycerol 3-phosphate + L-Serine → Glyceraldehyde 3-phosphate + H2O + L-Tryptophan in the cytosol. Tryptophan synthase (indoleglycerol phosphate) (EC 4.2.1.20), encoded by trpA [ECH74115_1892] and trpB [ECH74115_1893].
- H2O + L-Tryptophan ⇌ Indole + Ammonium + Pyruvate in the cytosol. Tryptophanase (L-tryptophan) (EC 4.1.99.1), encoded by tnaA [ECH74115_5139].
- Indole + L-Serine → H2O + L-Tryptophan in the cytosol. Tryptophan synthase (indole) (EC 4.2.1.122, 4.2.1.20), encoded by trpA [ECH74115_1892] and trpB [ECH74115_1893].
- C'-(3-Indolyl)-glycerol 3-phosphate → Glyceraldehyde 3-phosphate + Indole in the cytosol. Tryptophan synthase (indoleglycerol phosphate) (EC 4.1.2.8, 4.2.1.20), encoded by trpA [ECH74115_1892] and trpB [ECH74115_1893].
- 2-Oxoglutarate + L-Phenylalanine ⇌ L-Glutamate + Phenylpyruvate in the cytosol. Phenylalanine transaminase (EC 2.6.1.57, 2.6.1.5, 2.6.1.9, 2.6.1.1), encoded by tyrB [ECH74115_5556] or aspC [ECH74115_1089] or ilvE [ECH74115_5204].
- 2-Oxoglutarate + L-Tyrosine ⇌ 3-(4-Hydroxyphenyl)pyruvate + L-Glutamate in the cytosol. Tyrosine transaminase (EC 2.6.1.57, 2.6.1.5, 2.6.1.9, 2.6.1.1), encoded by tyrB [ECH74115_5556] or aspC [ECH74115_1089].
- Chorismate → Prephenate in the cytosol. Chorismate mutase (EC 5.4.99.5), encoded by pheA [ECH74115_3838] or tyrA [ECH74115_3839].
- Nicotinamide adenine dinucleotide + Prephenate → 3-(4-Hydroxyphenyl)pyruvate + CO2 + Nicotinamide adenine dinucleotide - reduced in the cytosol. Prephenate dehydrogenase (EC 1.3.1.12), encoded by tyrA [ECH74115_3839].
- H+ + Prephenate → CO2 + H2O + Phenylpyruvate in the cytosol. Prephenate dehydratase (EC 4.2.1.91, 4.2.1.51), encoded by pheA [ECH74115_3838].
- Nicotinamide adenine dinucleotide + Quinate ⇌ 3-Dehydroquinate + 2 H+ + Nicotinamide adenine dinucleotide - reduced in the cytosol. Quinate dehydrogenase (EC 1.1.1.24, 1.1.1.282), encoded by ECH74115_2408.
- H2O + Phosphotyrosine → Phosphate + L-Tyrosine in the periplasm. Phospho-L-tyrosine phosphatase (periplasmic), encoded by ECH74115_5558.

Subsystem: Tyrosine, Tryptophan, and Phenylalanine Metabolism